# SPTSSB, serine palmitoyltransferase, small subunit B (Macaca mulatta)

Lipid-related gene in the LIPID MAPS Proteome Database (LMP014899). Gene ID 100425252. UniProt F6X5J4.

Synonyms: C3orf57; C2H3orf57;
Alternate names: serine palmitoyltransferase, small subunit B; serine palmitoyltransferase small subunit B; small subunit of serine palmitoyltransferase B;
Map Location: chromosome:2
GO function: serine C-palmitoyltransferase activity (IEA)
GO component: serine C-palmitoyltransferase complex (IEA)
Domains: Small subunit of serine palmitoyltransferase-like